Pathway figure: Genetic and Informatic Analyses Implicate Kif12 as a Candidate Gene within the Mpkd2 Locus That Modulates Renal Cystic Disease Severity in the Cys1cpk Mouse
Paper: Genetic and Informatic Analyses Implicate Kif12 as a Candidate Gene within the Mpkd2 Locus That Modulates Renal Cystic Disease Severity in the Cys1cpk Mouse. Michal Mrug, et al. PLoS One. 2015;10(8):e0135678. PMC4546649, F6
Possible Homo sapiens genes, matched automatically to the figure's text: HNF1B, KIF12, CYS1, PKHD1, PKD2, PKD1

Caption: Hnf1 β regulates the transcription of several cystogenic genes including Pkhd1, the mouse orthologue of the principal ARPKD gene; Cys1, the gene mutated in the cpk model of ARPKD, and Kif12, a candidate modifier of the Cys1 cpk/cpk phenotype. Therefore, we propose that the four proteins encoded by Hnf1b, Cys1, Kif12, and Pkhd1 may define a functional complex that modulates the progression of recessive PKD (black font). This hypothesis is supported by the very high correlations among structural and developmental expression patterns of these four genes (). In addition, components of the recessive PKD-associated pathway may interact at different levels with functional components of ADPKD-associated pathways (white font). For example, HNF1β also regulates the expression of Pkd2, an ADPKD gene. Furthermore, genetic interaction studies suggest that abnormal Pkd1 expression sensitizes renal tubular cells to Pkhd1 defects [, ]. The latter interaction may physically occur within the primary apical cilium (shaded oval), where these proteins all co-localize. The proposed Kif12 modulating effect on Cys1 function is designated by dashed line, solid lines correspond to previously described relationships.
